Organism: Liberibacter asiaticus (strain psy62)

Sub-pathway: malonyl-CoA from acetyl-CoA
Step 1 of 1: Acetyl-coenzyme A carboxylase carboxyl transferase subunit beta, gene accD (CLIBASIA_03555), UniProt C6XFZ0, EC 2.1.3.15
  N(6)-carboxybiotinyl-L-lysyl-[protein] + acetyl-CoA = N(6)-biotinyl-L-lysyl-[protein] + malonyl-CoA [RHEA:54728]
  Location: Cytoplasm
  Function: Component of the acetyl coenzyme A carboxylase (ACC) complex. Biotin carboxylase (BC) catalyzes the carboxylation of biotin on its carrier protein (BCCP) and then the CO(2) group is transferred by the transcarboxylase to acetyl-CoA to form malonyl-CoA.
  Evidence for the pathway: by sequence model

Pathway: malonyl-CoA biosynthesis (lipid metabolism) in Liberibacter asiaticus (strain psy62).
